Causal activity model. Organism: Danio rerio.

1. activity of cacna2d3 [mutant phenotype: PMID 35834485]
   regulates habituation [mutant phenotype: PMID 35834485]; startle response [mutant phenotype: PMID 35834485]

Gene products: cacna2d3

Model: habituation, startle sensitivity enabled by cacna2d3 Drer